Organism: Homo sapiens
Category: Metabolic

## Summary
Metabolites of Crizotinib are predicted with biotransformer.

## Proteins
Cytochrome P450 3A4 (CYP3A4, P08684)

## Compounds and other labels in the diagram
Liver

## References
PMID 35536252

Pathway: Crizotinib Predicted Metabolism Pathway new (PW176013)